Tetraneurin E
KEGG compound C09560
Also called: Ambrosanolide

## Properties
- Formula: C17H24O6
- Exact mass: 324.1573
- Mol weight: 324.37

## Classification
- Phytochemical compounds > Terpenoids > Sesquiterpenoids (C15) > Pseudoguaianolide

## Cross-references
- CAS: 25383-30-6
- PubChem: 11751
- KNApSAcK: C00003374
- NIKKAJI: J17.337A
